A biochemical reaction

Equation
Germacra-1(10),4,11(13)-trien-12-ol + [Reduced NADPH---hemoprotein reductase] + Oxygen <=> Germacra-1(10),4,11(13)-trien-12-al + [Oxidized NADPH---hemoprotein reductase] + 2 H2O

Compounds
- H2O (C00001, H2O)
- Oxygen (C00007, O2)
- [Reduced NADPH---hemoprotein reductase] (C03024)
- [Oxidized NADPH---hemoprotein reductase] (C03161)
- Germacra-1(10),4,11(13)-trien-12-ol (C19676, C15H24O)
- Germacra-1(10),4,11(13)-trien-12-al (C19677, C15H22O)

Substrate-product pairs
- Germacra-1(10),4,11(13)-trien-12-ol / Germacra-1(10),4,11(13)-trien-12-al (RC02561)

The reaction described above: germacra-1(10),4,11(13)-trien-12-ol,[reduced NADPH---hemoprotein reductase]:oxygen oxidoreductase (12-hydroxylating)
KEGG reaction R12129

Enzymes
- germacrene A hydroxylase (EC 1.14.14.95)

Comment
- the second step of three-step reaction (see R12128, R09549+R12129+R12130)

Cross-references
- RHEA: 61315
